# SH3BGRL
Organism: Homo sapiens
Identifier: O75368
Protein name: Adapter SH3BGRL

Regulation collected from pathway and interaction resources:
- EGFR (Epidermal growth factor receptor) acts on SH3BGRL [HINT, IntAct, Lit-BM-17, NetPath, PhosphoPoint, SPIKE; PMID 16729043, 20029029, 31980649]
- AR (Androgen receptor) regulates transcription of SH3BGRL [HTRIdb; PMID 20610535]
- REL (Proto-oncogene c-Rel) induces transcription of SH3BGRL [ExTRI, NTNU.Curated; PMID 16186799]
- hsa-miR-210-3p targets the mRNA of SH3BGRL [miRTarBase; PMID 23028679]
- Binding partners, no direction known: GAB2 [Cui2007, Wang]

Intercellular roles and location: ecm, intracellular, plasma membrane
NetPath pathways: Epidermal growth factor receptor (EGFR)